CDP-ribitol:4-O-di[(2R)-1-glycerophospho]-N-acetyl-beta-D-mannosaminyl-(1->4)-N-acetyl-alpha-D-glucosaminyl-diphospho-ditrans,octacis-undecaprenol ribitolphosphotransferase
KEGG reaction R11621

Equation
4-O-Di[(2R)-1-glycerophospho]-N-acetyl-beta-D-mannosaminyl-(1->4)-N-acetyl-alpha-D-glucosaminyl-diphospho-ditrans,octacis-undecaprenol + n CDP-ribitol <=> 4-O-(D-Ribitylphospho)n-di[(2R)-1-glycerophospho]-N-acetyl-beta-D-mannosaminyl-(1->4)-N-acetyl-alpha-D-glucosaminyl-diphospho-ditrans,octacis-undecaprenol + n CMP

Compounds
* CMP (C00055, C9H14N3O8P)
* CDP-ribitol (C00789, C14H25N3O15P2)
* 4-O-Di[(2R)-1-glycerophospho]-N-acetyl-beta-D-mannosaminyl-(1->4)-N-acetyl-alpha-D-glucosaminyl-diphospho-ditrans,octacis-undecaprenol (C21502, C77H132N2O27P4)
* 4-O-(D-Ribitylphospho)n-di[(2R)-1-glycerophospho]-N-acetyl-beta-D-mannosaminyl-(1->4)-N-acetyl-alpha-D-glucosaminyl-diphospho-ditrans,octacis-undecaprenol (C21508, C77H132N2O27P4(C5H11O7P)n)

Enzymes
* CDP-ribitol ribitolphosphotransferase (EC 2.7.8.14)

Orthologs
* CDP-ribitol ribitolphosphotransferase / teichoic acid ribitol-phosphate polymerase (tarL, K18704)

Comment
* Same as: R12869

Cross-references
* RHEA: 13356
